Organism: Mus musculus

Ligands in cell-cell communication lists:
1. Plxna4 (Plexin-A4): listed by Baccin 2020, OmniPath ligrecextra; most lists have ligand and receptor the other way round; membrane ligand; curators' verdict: not expressed
2. Plxna2 (Plexin-A2): listed by Baccin 2020; most lists have ligand and receptor the other way round; membrane ligand; curators' verdict: correct; PMID 24917502

Receptor: Sema6a
Protein name: Semaphorin-6A